An enzyme

Name of this enzyme: Deleted entry
EC 2.4.1.233
Class: Transferases > Glycosyltransferases > Hexosyltransferases

Comment:
* Deleted entry: anthocyanidin 3-O-glucosyltransferase. The enzyme is identical to EC 2.4.1.115, anthocyanidin 3-O-glucosyltransferase

History:
* EC 2.4.1.233 created 2004, deleted 2005
